Text mining of the figure suggests these Homo sapiens genes: RALA, RALGDS, RILP

Caption: A working model depicting that RILP interacts with RalGDS to inhibit Ral pathway. Normally, RalGDS activates RalA through interaction with Ras, and translocate the activated RalA to the plasma membrane (PM), this activation is required for RalA's activity for secretion and cell migration. The interaction of RalGDS with RILP will inhibit the activation of RalA, probably due to blockage of GEF activity of RalGDS by RILP, this inhibition results in the sequestering of RalGDS and/or RalA, and subsequently inhibits the cell migration and invasion of cancer cells
Paper: RILP suppresses invasion of breast cancer cells by modulating the activity of RalA through interaction with RalGDS. Z Wang, et al. Cell Death Dis. 2015 Oct;6(10):e1923. PMC4632296, F8
Pathway figure: A working model depicting that RILP interacts with RalGDS to inhibit Ral pathway
